# Rolicyclidine (INN)
KEGG drug D12706

Properties:
- Formula: C16H23N
- Exact mass: 229.1831
- Mol weight: 229.3605

Efficacy:
- Anesthetic

Classification:
- Narcotics and psychotropics in Japan [br08308.html] > Narcotics by Cabinet Order Article 1 (157 substances)

Cross-references:
- CAS: 2201-39-0
